ADIPOR2, adiponectin receptor 2 (Macaca mulatta)

Lipid-related gene in the LIPID MAPS Proteome Database (LMP013738). Gene ID 707547. UniProt F7GWW1.

Alternate names: adiponectin receptor protein 2; Progestin and adipoQ receptor family member II;
Map Location: chromosome:11
KEGG pathways: AMPK signaling pathway; Adipocytokine signaling pathway; Non-alcoholic fatty liver disease (NAFLD)
GO function: receptor activity (IEA)
GO component: integral component of membrane (IEA)
Domains: AdipoR/Haemolysin-III-related